Possible Mus musculus genes, matched automatically to the figure's text: Tbr1, Smad2, Smad3, Smad4, Smad7

Caption: The proposed mechanism by which amentoflavone alleviates cardiac remodeling and dysfunction. In cardiomyocytes and cardiac fibroblasts, AMF directly acts on TβR1 and antagonizes TGF‐β1‐driven cardiac hypertrophy and ECM remodeling by modulating the TGF‐β/Smad and MAPK signaling pathways
Paper: Amentoflavone, a Preferentially TGF‐β Receptor 1 Inhibitor, Alleviates Cardiac Remodeling and Dysfunction Through Modulating the TGF‐β/Smad and MAPK Signaling Pathways. Jiangjiao Wu, et al. Phytother Res. 2026 Feb 13;40(5). PMC13144427, F8
Pathway figure: Proposed mechanism by which amentoflavone alleviates cardiac remodeling and dysfunction
